CTDSP2 (Homo sapiens): relations recorded in Comparative Toxicogenomics Database
Gene-to-gene relations here were derived automatically, often by joining two papers through a shared chemical. They need not mean that one gene acts on the other.

CTDSP2 has its expression controlled by NOG [PMID 27188386].
CTDSP2 is affected by 17beta-estradiol [PMID 22574217, 31614463]; 2-methylcholine [PMID 21179406]; Aflatoxin B2 alpha [PMID 30157460]; Arsenic [PMID 25304211]; CGP 52608 [PMID 28238834]; Delta(9)-tetrahydrocannabinol [PMID 29691375]; FR900359 [PMID 37730182]; N,N,N',N'-tetrakis(2-pyridylmethyl)ethylenediamine [PMID 12756304]; acrolein [PMID 32845096]; aflatoxin B1 [PMID 27153756]; benzo[a]pyrene [PMID 27901495]; benzo[a]pyrene diol epoxide I [PMID 19150397]; benzo[e]pyrene [PMID 30157460]; cyclosporin A [PMID 25562108]; dorsomorphin [PMID 27188386]; doxorubicin [PMID 29803840]; methapyrilene [PMID 30157460]; methyl methanesulfonate [PMID 23649840, 26011545]; nickel atom [PMID 24768652, 25583101]; ozone [PMID 32845096]; paracetamol [PMID 21420995, 33387578]; phenylmercury acetate [PMID 26272509, 27188386]; silicon dioxide [PMID 25895662]; sunitinib [PMID 31533062]; temozolomide [PMID 31758290].
CTDSP2 is affected by urethane [PMID 28818685]; valproic acid [PMID 23179753, 28001369, 29154799].
CTDSP2 is in a complex with RORA.